MNXR201009: reaction in the MetaNetX namespace

Reaction: glutaryl-CoA + carboxyacetyl-[acyl-carrier protein] = CO2 + 3-oxo-6-carboxyhexanoyl-[ACP] + CoA
Not balanced or not checked.
Compounds:
- glutaryl-CoA (MNXM1104451; chebi:57378), C26H37N7O19P3S, charge -5, SMILES CC(C)(COP(=O)([O-])OP(=O)([O-])OC[C@H]1O[C@@H](N2C=NC3=C2N=CN=C3N)[C@H](O)[C@@H]1OP(=O)([O-])[O-])[C@@H](O)C(=O)NCCC(=O)NCCSC(=O)CCCC(=O)[O-]
- carboxyacetyl-[acyl-carrier protein] (MNXM731937; chebi:17330), C3H3O3S*, charge 0, SMILES [*]SC(=O)CC(=O)O
- CO2 (MNXM13; chebi:16526), CO2, charge 0, SMILES O=C=O
- 3-oxo-6-carboxyhexanoyl-[ACP] (MNXM1563254; rheaG:17387)
- CoA (MNXM727276; chebi:57287), C21H32N7O16P3S, charge -4, SMILES CC(C)(COP(=O)([O-])OP(=O)([O-])OC[C@H]1O[C@@H](N2C=NC3=C2N=CN=C3N)[C@H](O)[C@@H]1OP(=O)([O-])[O-])[C@@H](O)C(=O)NCCC(=O)NCCS

The same reaction in each source database:
- Rhea 67904: glutaryl-CoA + malonyl-[ACP] + H(+) = 3-oxo-6-carboxyhexanoyl-[ACP] + CO2 + CoA
